Data on one enzyme class from the literature (BRENDA) (part 5 of 5)
Reaction: (R,R)-butane-2,3-diol + NAD+ = (R)-acetoin + NADH + H+

Enzyme: EC 1.1.1.4: (R,R)-butanediol dehydrogenase.
Names used:
- cf. EC 1.1.1.303; Pseudomonas aeruginosa [Liu 2018]
- cf. EC 1.1.1.6, glycerol dehydrogenase; Serratia marcescens [Zhang 2014]
- (2R,3R)-2,3-BDH; Pseudomonas aeruginosa [Liu 2018]
- (2R,3R)-2,3-butanediol dehydrogenase; Saccharomyces cerevisiae, Paenibacillus polymyxa, Mycolicibacterium smegmatis, Mycolicibacterium vanbaalenii, Mycolicibacterium gilvum, Mycobacterium sp., Weizmannia coagulans, Bacillus subtilis, Rhodococcus erythropolis, Pseudomonas aeruginosa, Bacillus thuringiensis serovar kurstaki [Ehsani 2009b, Yu 2011, Takeda 2011, Miao 2013, Bai 2015, Yu 2015, Liu 2018, Kuang 2020, Gong 2019]
- (R)-2,3-butanediol dehydrogenase; Saccharomyces cerevisiae [Heidlas 1990]
- (R,R)-butane-2,3-diol dehydrogenase; Alkalihalobacillus clausii [Muschallik 2020]
- 2,3-BDH/AR; Corynebacterium crenatum [Zhao 2015]
- 2,3-butanediol dehydrogenase; Bacillus subtilis, Paenibacillus polymyxa, Corynebacterium glutamicum, Serratia marcescens, Bacillus amyloliquefaciens, Bacillus subtilis subsp. subtilis, Saccharomyces uvarum [Nicholson 2008, Gao 2013, Rados 2016, Zhang 2014, Yamada 2017, Cui 2017, Li 2017, Zhang 2019, Zhang 2017]
- 2,3-butanediol dehydrogenase/acetoin reductase; Corynebacterium crenatum [Zhao 2015]
- 2R,3R-2,3-BD dehydrogenase; Bacillus licheniformis [Ge 2016]
- 2R-3R-BDH; Bacillus licheniformis [Ge 2016]
- acetoin reductase; Enterococcus faecium, Enterococcus durans, Bacillus subtilis [Cabral 2007, Nicholson 2008]
- acetoin/diacetyl reductase; Serratia marcescens [Zhang 2014]
- ADH-9; Haloarcula marismortui [Kochius 2014]
- AR/BDH; Bacillus subtilis [Nicholson 2008]
- BaBdhA; Bacillus amyloliquefaciens [Yamada 2017]
- BcBDH; Alkalihalobacillus clausii [Muschallik 2020]
- BDH; Corynebacterium glutamicum, Bacillus sp. (in: Bacteria), Bacillus subtilis, Rhodococcus erythropolis, Serratia marcescens, Pseudomonas aeruginosa, Saccharomyces cerevisiae, Bacillus amyloliquefaciens, Paenibacillus polymyxa [Rados 2016, Kang 2015, Hao 2014, Yu 2015, Zhang 2014, Liu 2018, Kuang 2020, Yamada 2017, Schilling 2020, Zhang 2017]
- BDH1; Saccharomyces cerevisiae, Saccharomyces uvarum [Ehsani 2009b, Bae 2016, Kuang 2020, Li 2017]
- BDH1 (essentially responsible for the formation of (2R,3R)-butane-2,3-diol and part of meso-butane-2,3-diol from (3R)-acetoin and (3S)-acetoin, respectively); Saccharomyces cerevisiae [Ehsani 2009a]
- Bdh1p; Saccharomyces cerevisiae, Saccharomyces uvarum [Kuang 2020, Li 2017]
- BDH2; Saccharomyces cerevisiae [Kuang 2020]
- Bdh2p; Saccharomyces cerevisiae [Kuang 2020]
- BDH99::67; Paenibacillus polymyxa [Yu 2011]
- BdhA; Bacillus subtilis, Bacillus amyloliquefaciens, Bacillus subtilis subsp. subtilis, Alkalihalobacillus clausii [de Oliveira 2016, Bai 2015, Yamada 2017, Cui 2017, Zhang 2019, Zhang 2017, Muschallik 2020]
- BtBDH; Bacillus thuringiensis serovar kurstaki [Gong 2019]
- ButA; Corynebacterium glutamicum [Rados 2016]
- butanediol dehydrogenase; Bacillus thuringiensis serovar kurstaki, Paenibacillus polymyxa, Alkalihalobacillus clausii [Gong 2019, Schilling 2020, Muschallik 2020]
- ButB; Paenibacillus brasilensis [Dias 2018]
- D-2,3-BD dehydrogenase; Bacillus sp. (in: Bacteria) [Kang 2015]
- DHAD; Klebsiella pneumoniae [Wang 2014]
- GDH; Bacillus licheniformis [Ge 2016]
- GldA; Klebsiella pneumoniae [Wang 2014]
- meso-2,3-butanediol dehydrogenase; Serratia marcescens, Bacillus subtilis [Bai 2015, Hao 2014]
- meso-BDH; Bacillus licheniformis [Cui 2014]
- MF996569 (locus name); Paenibacillus brasilensis [Dias 2018]
- NAD(H)-dependent 2,3-butanediol dehydrogenase; Saccharomyces cerevisiae [Ehsani 2009b]
- NADH-dependent 2,3-butanediol dehydrogenase; Saccharomyces cerevisiae [Ehsani 2009a]
- PA4153 (locus name); Pseudomonas aeruginosa [Liu 2018]
- PB24_3312; Paenibacillus brasilensis [Dias 2018]
- R,R-2,3-butanediol dehydrogenase/meso-2,3-butanediol dehydrogenase/diacetyl reductase; Paenibacillus brasilensis [Dias 2018]
- R,R-BD-DH; Mycolicibacterium smegmatis, Mycolicibacterium vanbaalenii, Mycolicibacterium gilvum, Mycobacterium sp. [Takeda 2011]
- R,R-BDH; Weizmannia coagulans [Miao 2013]
- R-selective 2,3-butanediol dehydrogenase; Alkalihalobacillus clausii [Muschallik 2020]
- SLAC; Serratia marcescens [Bai 2015]

References:
[Heidlas 1990] Heidlas, J.; Tressl, R. Purification and characterization of a (R)-2,3-butanediol dehydrogenase from Saccharomyces cerevisiae (1990), Arch. Microbiol., 154, 267-273.
[Cabral 2007] Cabral, M.E.; Abeijon Mukdsi, M.C.; Medina de Figueroa, R.B.; Gonzalez, S.N. Citrate metabolism by Enterococcus faecium and Enterococcus durans isolated from goats and ewes milk: influence of glucose and lactose (2007), Can. J. Microbiol., 53, 607-615.
[Nicholson 2008] Nicholson, W.L. The Bacillus subtilis ydjL (bdhA) gene encodes acetoin reductase/2,3-butanediol dehydrogenase (2008), Appl. Environ. Microbiol., 74, 6832-6838.
[Ehsani 2009a] Ehsani, M.; Fernandez, M.R.; Biosca, J.A.; Julien, A.; Dequin, S. Engineering of 2,3-butanediol dehydrogenase to reduce acetoin formation by glycerol-overproducing, low-alcohol Saccharomyces cerevisiae (2009), Appl. Environ. Microbiol., 75, 3196-3205.
[Ehsani 2009b] Ehsani, M.; Fernandez, M.R.; Biosca, J.A.; Dequin, S. Reversal of coenzyme specificity of 2,3-butanediol dehydrogenase from Saccharomyces cerevisae and in vivo functional analysis (2009), Biotechnol. Bioeng., 104, 381-389.
[Yu 2011] Yu, B.; Sun, J.; Bommareddy, R.R.; Song, L.; Zeng, A.P. Novel (2R,3R)-2,3-butanediol dehydrogenase from potential industrial strain Paenibacillus polymyxa ATCC 12321 (2011), Appl. Environ. Microbiol., 77, 4230-4233.
[Takeda 2011] Takeda, M.; Muranushi, T.; Inagaki, S.; Nakao, T.; Motomatsu, S.; Suzuki, I.; Koizumi, J. Identification and characterization of a mycobacterial (2R,3R)-2,3-butanediol dehydrogenase (2011), Biosci. Biotechnol. Biochem., 75, 2384-2389.
[Gao 2013] Gao, J.; Yang, H.H.; Feng, X.H.; Li, S.; Xu, H. A 2,3-butanediol dehydrogenase from Paenibacillus polymyxa ZJ-9 for mainly producing R,R-2,3-butanediol: purification, characterization and cloning (2013), J. Basic Microbiol., 53, 733-741.
[Miao 2013] Miao, X.; Huang, X.; Zhang, G.; Zhao, X.; Zhu, X.; Dong, H. Crystallization and preliminary X-ray study of a (2R,3R)-2,3-butanediol dehydrogenase from Bacillus coagulans 2-6 (2013), Acta Crystallogr. Sect. F, 69, 1140-1142.
[Rados 2016] Rados, D.; Turner, D.L.; Catarino, T.; Hoffart, E.; Neves, A.R.; Eikmanns, B.J.; Blombach, B.; Santos, H. Stereospecificity of Corynebacterium glutamicum 2,3-butanediol dehydrogenase and implications for the stereochemical purity of bioproduced 2,3-butanediol (2016), Appl. Microbiol. Biotechnol., 100, 10573-10583.
[de Oliveira 2016] de Oliveira, R.R.; Nicholson, W.L. Synthetic operon for (R,R)-2,3-butanediol production in Bacillus subtilis and Escherichia coli (2016), Appl. Microbiol. Biotechnol., 100, 719-728.
[Kang 2015] Kang, I.Y.; Park, J.M.; Hong, W.K.; Kim, Y.S.; Jung, Y.R.; Kim, S.B.; Heo, S.Y.; Lee, S.M.; Kang, J.Y.; Oh, B.R.; Kim, D.H.; Seo, J.W.; Kim, C.H. Enhanced production of 2,3-butanediol by a genetically engineered Bacillus sp. BRC1 using a hydrolysate of empty palm fruit bunches (2015), Bioprocess Biosyst. Eng., 38, 299-305.
[Ge 2016] Ge, Y.; Li, K.; Li, L.; Gao, C.; Zhang, L.; Ma, C.; Xu, P. Contracted but effective: Production of enantiopure 2,3-butanediol by thermophilic and GRAS: Bacillus licheniformis (2016), Green Chem., 18, 4693-4703.
[Cui 2014] Cui, Y.; Zhou, J.; Gao, L.; Zhu, C.; Jiang, X.; Fu, S.; Gong, H. Utilization of excess NADH in 2,3-butanediol-deficient Klebsiella pneumoniae for 1,3-propanediol production (2014), J. Appl. Microbiol., 117, 690-698.
[Wang 2014] Wang, Y.; Tao, F.; Xu, P. Glycerol dehydrogenase plays a dual role in glycerol metabolism and 2,3-butanediol formation in Klebsiella pneumoniae (2014), J. Biol. Chem., 289, 6080-6090.
[Bai 2015] Bai, F.; Dai, L.; Fan, J.; Truong, N.; Rao, B.; Zhang, L.; Shen, Y. Engineered Serratia marcescens for efficient (3R)-acetoin and (2R,3R)-2,3-butanediol production (2015), J. Ind. Microbiol. Biotechnol., 42, 779-786.
[Kochius 2014] Kochius, S.; Paetzold, M.; Scholz, A.; Merkens, H.; Vogel, A.; Ansorge-Schumacher, M.; Hollmann, F.; Schrader, J.; Holtmann, D. Enantioselective enzymatic synthesis of the alpha-hydroxy ketone (R)-acetoin from meso-2,3-butanediol (2014), J. Mol. Catal. B, 103, 61-66.
[Hao 2014] Hao, W.; Ji, F.; Wang, J.; Zhang, Y.; Wang, T.; Bao, Y. Biochemical characterization of unusual meso-2,3-butanediol dehydrogenase from a strain of Bacillus subtilis (2014), J. Mol. Catal. B, 109, 184-190.
[Zhao 2015] Zhao, X.; Zhang, X.; Rao, Z.; Bao, T.; Li, X.; Xu, M.; Yang, T.; Yang, S. Identification and characterization of a novel 2,3-butanediol dehydrogenase/acetoin reductase from Corynebacterium crenatum SYPA5-5 (2015), Lett. Appl. Microbiol., 61, 573-579.
[Yu 2015] Yu, M.; Huang, M.; Song, Q.; Shao, J.; Ying, X. Characterization of a (2R,3R)-2,3-butanediol dehydrogenase from Rhodococcus erythropolis WZ010 (2015), Molecules, 20, 7156-7173.
[Bae 2016] Bae, S.J.; Kim, S.; Hahn, J.S. Efficient production of acetoin in Saccharomyces cerevisiae by disruption of 2,3-butanediol dehydrogenase and expression of NADH oxidase (2016), Sci. Rep., 6, 27667.
[Zhang 2014] Zhang, L.; Xu, Q.; Peng, X.; Xu, B.; Wu, Y.; Yang, Y.; Sun, S.; Hu, K.; Shen, Y. Cloning, expression and characterization of glycerol dehydrogenase involved in 2,3-butanediol formation in Serratia marcescens H30 (2014), J. Ind. Microbiol. Biotechnol., 41, 1319-1327.
[Liu 2018] Liu, Q.; Liu, Y.; Kang, Z.; Xiao, D.; Gao, C.; Xu, P.; Ma, C. 2,3-Butanediol catabolism in Pseudomonas aeruginosa PAO1 (2018), Environ. Microbiol., 20, 3927-3940 .
[Dias 2018] Dias, B.D.C.; Lima, M.E.D.N.V.; Vollu, R.E.; da Mota, F.F.; da Silva, A.J.R.; de Castro, A.M.; Freire, D.M.G.; Seldin, L. 2,3-Butanediol production by the non-pathogenic bacterium Paenibacillus brasilensis (2018), Appl. Microbiol. Biotechnol., 102, 8773-8782 .
[Kuang 2020] Kuang, X.; Ouyang, Y.; Guo, Y.; Li, Q.; Wang, H.; Abrha, G.T.; Ayepa, E.; Gu, Y.; Li, X.; Chen, Q.; Ma, M. New insights into two yeast BDHs from the PDH subfamily as aldehyde reductases in context of detoxification of lignocellulosic aldehyde inhibitors (2020), Appl. Microbiol. Biotechnol., 104, 6679-6692 .
[Gong 2019] Gong, F.; Liu, Q.; Tan, H.; Li, T.; Tan, C.; Yin, H. Cloning, expression and characterization of a novel (2R,3R) -2,3-butanediol dehydrogenase from Bacillus thuringiensis (2019), Biocatal. Agricult. Biotechnol., 22, 10137 .
[Yamada 2017] Yamada, R.; Wakita, K.; Mitsui, R.; Nishikawa, R.; Ogino, H. Efficient production of 2,3-butanediol by recombinant Saccharomyces cerevisiae through modulation of gene expression by cocktail delta-integration (2017), Biores. Technol., 245, 1558-1566 .
[Cui 2017] Cui, Z.; Zhang, J.; Fan, X.; Zheng, G.; Chang, H.; Wei, W. Highly efficient bioreduction of 2-hydroxyacetophenone to (S)- and (R)-1-phenyl-1,2-ethanediol by two substrate tolerance carbonyl reductases with cofactor regeneration (2017), J. Biotechnol., 243, 1-9 .
[Li 2017] Li, P.; Guo, X.; Shi, T.; Hu, Z.; Chen, Y.; Du, L.; Xiao, D. Reducing diacetyl production of wine by overexpressing BDH1 and BDH2 in Saccharomyces uvarum (2017), J. Ind. Microbiol. Biotechnol., 44, 1541-1550 .
[Schilling 2020] Schilling, C.; Ciccone, R.; Sieber, V.; Schmid, J. Engineering of the 2,3-butanediol pathway of Paenibacillus polymyxa DSM 365 (2020), Metab. Eng., 61, 381-388 .
[Zhang 2019] Zhang, X.; Han, R.; Bao, T.; Zhao, X.; Li, X.; Zhu, M.; Yang, T.; Xu, M.; Shao, M.; Zhao, Y.; Rao, Z. Synthetic engineering of Corynebacterium crenatum to selectively produce acetoin or 2,3-butanediol by one step bioconversion method (2019), Microb. Cell Fact., 18, 128 .
[Zhang 2017] Zhang, J.; Zhao, X.; Zhang, J.; Zhao, C.; Liu, J.; Tian, Y.; Yang, L. Effect of deletion of 2,3-butanediol dehydrogenase gene (bdhA) on acetoin production of Bacillus subtilis (2017), Prep. Biochem. Biotechnol., 47, 761-767 .
[Muschallik 2020] Muschallik, L.; Molinnus, D.; Jablonski, M.; Kipp, C.; Bongaerts, J.; Pohl, M.; Wagner, T.; Schoening, M.; Selmer, T.; Siegert, P. Synthesis of alpha-hydroxy ketones and vicinal (R,R)-diols by Bacillus clausii DSM 8716T butanediol dehydrogenase (2020), RSC Adv., 10, 12206-12216 .